Pathway figure: Proposed model of INR119 mechanism of action
Paper: A Redox-Sensitive Thiol in Wis1 Modulates the Fission Yeast Mitogen-Activated Protein Kinase Response to H2O2 and Is the Target of a Small Molecule. Johanna J. Sjölander, et al. Mol Cell Biol. 2020 Apr;40(7):e00346-19. PMC7076255, F8

Caption: Proposed model of INR119 mechanism of action. (A and B) H2O2 induces pathway activation through MAPKKK activation; however, at low H2O2 concentrations negative regulation targeting Wis1 C458 holds the activity of Wis1 back. At higher levels of H2O2, Sty1 activation is independent of Wis1 C458. (C) INR119 binds Wis1 in an allosteric site next to the active site very close to C458 and protects against negative regulation targeting C458 through stabilizing a conformation unresponsive to negative regulation through C458, resulting in higher Wis1 activity in low H2O2 levels.
